Organism: Homo sapiens

Regulation collected from pathway and interaction resources:
ZNF205 (Transcriptional repressor RHIT) represses transcription of [this gene product] [ExTRI, NTNU.Curated; PMID 20231359, 22306510, 24380054]
AR (Androgen receptor) regulates transcription of [this gene product] [HTRIdb; PMID 20610535]

Intercellular roles and location: intracellular, transmembrane

Target: MPV17L
Identifier: Q2QL34
Protein name: Mpv17-like protein